Regulated entity: LTB4R2
Type: protein
Organism: Homo sapiens
Identifier: Q9NPC1
Protein name: Leukotriene B4 receptor 2

Curated causal relations that act on it:
- Compound A [PMID:15866883] (chemical) up-regulates the activity of LTB4R2 by chemical activation.
  Evidence (PMID 31160049; Homo sapiens, HEK-293A cell; Ligand-GPCR dataset): Here we systematically quantified ligand-induced interactions between 148 GPCRs and all 11 unique G alpha subunit C-termini. For each receptor, we probed chimeric G alpha subunit activation via a transforming growth factor-alpha (TGF alpha) shedding response in HEK293 cells lacking endogenous Gq/11- and G12/13- signaling.   We defined positive coupling if any member of the subfamily scored LogRAi ≥ -1 and negative coupling if all of the members scored LogRAi < -1 (Figure 3A-B). ROC analysis gives AUC = 0.78 (Figure S4A) when considering high-confidence known coupling data and suggested a threshold of LogRAi ≥ -1.0 for defining true couplings.   The score associated to this interaction has a LogRAi ≥ -1.0.
- AKT (protein family: AKT1, AKT2, AKT3) acts, with unknown effect, on LTB4R2 by phosphorylation at Thr324 (GGRSREGtMELRTTP).
  Evidence (PMID 22044535; Homo sapiens): Blt2 phosphorylation at thr355 by akt is necessary for blt2-mediated chemotaxis.
- AKT1 (RAC-alpha serine/threonine-protein kinase) acts, with unknown effect, on LTB4R2 by phosphorylation at Thr324 (GGRSREGtMELRTTP).
  Evidence (PMID 22044535; Homo sapiens): Blt2 phosphorylation at thr355 by akt is necessary for blt2-mediated chemotaxis.